Organism: Streptococcaceae
Source: RegPrecise 3
Regulator type: Transcription factor
Regulation mode: repressor
Genomes: Streptococcus pyogenes M1 GAS (6 genes); Streptococcus pneumoniae TIGR4 (7 genes); Streptococcus mutans UA159 (5 genes); Streptococcus uberis 0140J (5 genes); Streptococcus suis 05ZYH33 (9 genes); Streptococcus gordonii str. Challis substr. CH1 (6 genes); Streptococcus dysgalactiae subsp. equisimilis GGS_124 (5 genes); Streptococcus equi subsp. zooepidemicus MGCS10565 (5 genes); Streptococcus gallolyticus UCN34 (6 genes)
Most common sites: TTTCACAATCAATGCGGAAA, TTTCCGTGATGATAAGGAAA, TTTCCTTAACAATAAGGAAA, TTTCCATATCATTTAGGAAA, TTCCGTTTTCAATACGGAAA, TTGCTTTTTTAATAGGGAAA

Regulated gene orthologs, most conserved first:
- celR (Cellobiose utilization transcriptional regulator CelR, BglG family): 9 of 9 genomes (SPy1325, SP_0306, SMU.1599, SUB0530, SSU05_2076, SGO_1579, SDEG_1400, Sez_1282, GALLO_1212)
- celB (Cellobiose-specific PTS, component EIIB): 6 of 9 genomes (SP_0305, SMU.1600, SUB0529, SGO_1580, SDEG_1401, GALLO_1213)
- celA (Cellobiose-specific PTS, component EIIA): 6 of 9 genomes (SP_0308, SMU.1598, SUB0531, SGO_1578, SDEG_1399, GALLO_1211)
- PF06570 (Hypothetical membrane protein, PF06570 family): 6 of 9 genomes (SP_0309, SMU.1597c, SUB0532, SGO_1577, SDEG_1398, GALLO_1210)
- celD (Cellobiose-specific PTS, component EIIC): 6 of 9 genomes (SP_0310, SMU.1596, SUB0533, SGO_1576, SDEG_1397, GALLO_1209)
- bglA (6-phospho-beta-glucosidase (EC 3.2.1.86)): 5 of 9 genomes (SPy1328, SP_0303, SSU05_2078, SGO_1582, GALLO_1217)
- celB2 (Cellobiose-specific PTS, component EIIB): 3 of 9 genomes (SPy1324, SSU05_2075, Sez_1281)
- celA2 (Cellobiose-specific PTS, component EIIA): 3 of 9 genomes (SPy1323, SSU05_2074, Sez_1280)
- PF11687 (Hypothetical membrane protein, PF11687 family): 3 of 9 genomes (SPy1322, SSU05_2072, Sez_1279)
- celO (Predicted outer surface protein): 2 of 9 genomes (SPy1326, SSU05_2077)
- celD2 (Cellobiose-specific PTS, component EIIC): 2 of 9 genomes (SSU05_2071, Sez_1278)
- celF (Alpha-galactosidase/6-phospho-beta- glucosidase): 1 of 9 genomes (SSU05_2079)

Regulog: CelR - Streptococcaceae
Biological process: Cellobiose utilization
Effector: CelB, cellobiose-specific PTS component EIIB; HPr, phosphocarrier protein
Regulator family: BglG
